Cadmium Chloride
Gobiocypris rarus, Comparative Toxicogenomics Database, MeSH D019256

Interactions in context:
- [Cadmium Chloride results in increased abundance of Cadmium] which affects the expression of BECN1 mRNA (PMID 26347097)
